UDP-D-glucose + D-Galactose 1-phosphate = D-Glucose 1-phosphate + UDP-D-galactose ( Galactose metabolism )

Organism: Homo sapiens
Source: INOH (Pathway Commons 12) MI0025375

Steps:

Step 1. Phosphorylation reaction
Inputs: UDP-D-glucose + D-Galactose 1-phosphate
Outputs: D-Glucose 1-phosphate + UDP-D-galactose
Reversible.
Takes place in: cell
Catalysed by: GALT
Where:
  D-Galactose 1-phosphate = alpha-D-galactose 1-phosphate
  D-Glucose 1-phosphate = alpha-D-glucose 1-phosphate
Follows, from another pathway: UTP + D-Glucose 1-phosphate = Pyrophosphate + UDP-D-glucose ( Galactose metabolism ); UDP-D-glucose = UDP-D-galactose ( Galactose metabolism )

Members (1): GALT